drd4a (ZFIN:ZDB-GENE-070112-996)
Organism: Danio rerio
Type: Gene Ontology causal activity model

Annotated activities:
- drd4a acts causally upstream of or within ventral spinal cord interneuron differentiation [mutant phenotype: PMID 23707737]
- drd4a acts causally upstream of or within spinal cord motor neuron cell fate specification [mutant phenotype: PMID 23707737]